Glp1r (MGI:MGI:99571)
GO-CAM causal activity model. Organism: Mus musculus.

Annotated activities:
- Glp1r acts causally upstream of or within neuropeptide signaling pathway [PMID 10650925]
- Glp1r has signaling receptor activity [PMID 10650925]